RHEA:49432: bile acid CoA-transferase

Enzyme classification: EC 2.8.3.25, bile acid CoA-transferase
Equation: lithocholoyl-CoA + cholate = choloyl-CoA + lithocholate
Left side:
- lithocholoyl-CoA [lithocholyl-CoA(4−)]: CHEBI:87438; formula C45H70N7O18P3S, charge -4; SMILES C[C@H](CCC(=O)SCCNC(=O)CCNC(=O)[C@H](O)C(C)(C)COP(=O)([O-])OP(=O)([O-])OC[C@H]1O[C@@H](n2cnc3c(N)ncnc32)[C@H](O)[C@@H]1OP(=O)([O-])[O-])[C@H]1CC[C@H]2[C@@H]3CC[C@@H]4C[C@H](O)CC[C@]4(C)[C@H]3CC[C@]12C
- cholate: CHEBI:29747; formula C24H39O5, charge -1; SMILES C[C@H](CCC(=O)[O-])[C@H]1CC[C@H]2[C@@H]3[C@H](O)C[C@@H]4C[C@H](O)CC[C@]4(C)[C@H]3C[C@H](O)[C@]12C
Right side:
- choloyl-CoA [choloyl-CoA(4−)]: CHEBI:57373; formula C45H70N7O20P3S, charge -4; SMILES C[C@H](CCC(=O)SCCNC(=O)CCNC(=O)[C@H](O)C(C)(C)COP(=O)([O-])OP(=O)([O-])OC[C@H]1O[C@@H](n2cnc3c(N)ncnc32)[C@H](O)[C@@H]1OP(=O)([O-])[O-])[C@H]1CC[C@H]2[C@@H]3[C@H](O)C[C@@H]4C[C@H](O)CC[C@]4(C)[C@H]3C[C@H](O)[C@]12C
- lithocholate: CHEBI:29744; formula C24H39O3, charge -1; SMILES C[C@H](CCC(=O)[O-])[C@H]1CC[C@H]2[C@@H]3CC[C@@H]4C[C@H](O)CC[C@]4(C)[C@H]3CC[C@]12C
Reaction SMILES (left to right): [H][C@]12CC[C@@]3([H])[C@]4([H])CC[C@]([H])([C@]([H])(C)CCC(=O)SCCNC(=O)CCNC(=O)[C@H](O)C(C)(C)COP(=O)([O-])OP(=O)([O-])OC[C@H]5O[C@@H](N6C=NC7=C6N=CN=C7N)[C@H](O)[C@@H]5OP(=O)([O-])[O-])[C@@]4(C)CC[C@]3([H])[C@@]1(C)CC[C@@H](O)C2.[H][C@@]12C[C@H](O)CC[C@]1(C)[C@@]1([H])C[C@H](O)[C@@]3(C)[C@@]([H])(CC[C@]3([H])[C@H](C)CCC(=O)[O-])[C@]1([H])[C@H](O)C2>>[H][C@@]12C[C@H](O)CC[C@]1(C)[C@@]1([H])C[C@H](O)[C@@]3(C)[C@@]([H])(CC[C@]3([H])[C@]([H])(C)CCC(=O)SCCNC(=O)CCNC(=O)[C@H](O)C(C)(C)COP(=O)([O-])OP(=O)([O-])OC[C@H]3O[C@@H](N4C=NC5=C4N=CN=C5N)[C@H](O)[C@@H]3OP(=O)([O-])[O-])[C@]1([H])[C@H](O)C2.[H][C@]12CC[C@]3([H])[C@]([H])(CC[C@@]4(C)[C@@]3([H])CC[C@]4([H])[C@H](C)CCC(=O)[O-])[C@@]1(C)CC[C@@H](O)C2
Status: approved, chemically balanced.
Cross-references: MetaCyc RXN-17406; KEGG R11539

Enzymes curated in Swiss-Prot (1 proteins, 1 organisms):
- Clostridium scindens (strain JCM 10418 / VPI 12708): baiF, Bile acid CoA-transferase BaiF (P19413; physiological direction left-to-right; experimental; PMID:22021638)

Literature: PMID:22021638
